# 1-pyrroline-2-carboxylate reductase [NAD(P)H]
EC 1.5.1.49
Class: Oxidoreductases > Acting on the CH-NH group of donors > With NAD+ or NADP+ as acceptor
Systematic name: L-proline:NAD(P)+ 2-oxidoreductase

## Reaction
  L-proline + NAD(P)+ = 1-pyrroline-2-carboxylate + NAD(P)H + H+

## Reactions in KEGG
  L-Proline + NAD+ <=> 1-Pyrroline-2-carboxylate + NADH + H+ (R01246)
  L-Proline + NADP+ <=> 1-Pyrroline-2-carboxylate + NADPH + H+ (R01249)

## Substrates
  L-proline; NAD+; NADP+

## Products
  1-pyrroline-2-carboxylate; NADH; NADPH; H+

## Pathways
  Arginine and proline metabolism (map00330)
  Metabolic pathways (map01100)

## Comment
  The enzyme from the bacterium Colwellia psychrerythraea is involved in trans-3-hydroxy-L-proline metabolism. In contrast to EC 1.5.1.1, 1-piperideine-2-carboxylate/1-pyrroline-2-carboxylate reductase [NAD(P)H], which shows similar activity with 1-piperideine-2-carboxylate and 1-pyrroline-2-carboxylate, this enzyme is specific for the latter. While the enzyme is active with both NADH and NADPH, activity is higher with NADPH.

## Orthologs
  1-pyrroline-2-carboxylate reductase [NAD(P)H] (lhpI, K19742)

## History
  EC 1.5.1.49 created 2015

## References
  Watanabe S et al. Identification and characterization of trans-3-hydroxy-l-proline dehydratase and Delta(1)-pyrroline-2-carboxylate reductase involved in trans-3-hydroxy-l-proline metabolism of bacteria. FEBS Open Bio 4:240-50 (2014) PMID:24649405
